Quantitative Proteomic Analysis of BHK-21 Cells Infected with Foot-and-Mouth Disease Virus Serotype Asia 1
Quantitative Proteomic Analysis of BHK-21 Cells Infected with Foot-and-Mouth Disease Virus Serotype Asia 1. Hui-Chen Guo, et al. PLoS One. 2015;10(7):e0132384. PMC4498813, F4

The proteins indentified were involved in Protein Synthesis, Gene Expression, Nucleic Acid Metabolism (A); Cell Death, Inflammatory Response, Infectious Disease (B); Hematological System Development and Function, Hematopoiesis, Cellular Development (C); Gene Expression, Cell Death, Cell Morphology (D); DNA Replication, Recombination and Repair, Cancer, Skeletal and Muscular Disorders (E). Proteins shaded in green indicate decrease in abundance and proteins shaded in red indicate increase in abundance in the FMDV-infected cells compared with mock-infected cells. The color intensity corresponds to the degree of abundance. Proteins in white are those known to be in the network but were not identified in our study through the Ingenuity Pathways Knowledge Base. The shapes denote the molecular class of the protein. The solid lines indicate the promotional interactions while the dashed lines indicate the suppressive interaction.
